P2RX5: pathway-derived functional interactions
Reactome functional interaction network. Organism: Homo sapiens.

- P2RX5 is acted on by [expression control] EP300.